# Zur - Vibrionales

Organism: Vibrionales
Source: RegPrecise 3
Regulator type: Transcription factor
Regulation mode: repressor
Genomes: Vibrio vulnificus CMCP6 (13 genes); Vibrio parahaemolyticus RIMD 2210633 (16 genes); Vibrio cholerae O1 biovar eltor str. N16961 (13 genes); Photobacterium profundum SS9 (10 genes); Vibrio fischeri ES114 (11 genes); Vibrio angustum S14 (6 genes); Vibrio salmonicida LFI1238 (11 genes); Vibrio shilonii AK1 (14 genes); Vibrio splendidus LGP32 (11 genes); Vibrio harveyi ATCC BAA-1116 (9 genes)
Most common sites: AAAATGTTATATTATTACATTTA, GTTATGTTATAACATAACAATTA, TAGCTGTTATATTGTAACACTTT, TGAGTGTTATATTATAACACCCG, AAAATGTTATAACATAACAATTT, ATAATGTTATAATGTAACATTAT

Regulated gene orthologs, most conserved first:
- znuA (Zinc ABC transporter, periplasmic-binding protein ZnuA): 10 of 10 genomes (VV1_0151, VP0853, VC2081, PBPRA1055, VF_0830, VAS14_17786, VSAL_I0852, VSAK1_08978, VS_2237, VIBHAR_01361)
- znuC (Zinc ABC transporter, ATP-binding protein ZnuC): 10 of 10 genomes (VV1_0152, VP0852, VC2082, PBPRA1054, VF_0829, VAS14_17781, VSAL_I0851, VSAK1_08973, VS_2238, VIBHAR_01360)
- znuB (Zinc ABC transporter, inner membrane permease protein ZnuB): 10 of 10 genomes (VV1_0153, VP0851, VC2083, PBPRA1053, VF_0828, VAS14_17776, VSAL_I0850, VSAK1_08968, VS_2239, VIBHAR_01359)
- rpmE2 (LSU ribosomal protein L31p): 8 of 10 genomes (VV1_1840, VP2331, VC0878, VAS14_13584, VSAL_I0890, VSAK1_20814, VS_2366, VIBHAR_03250)
- zbp (Predicted zinc-binding protein): 8 of 10 genomes (VV1_0717, VP0302, VC2552, PBPRA0374, VF_0328, VSAL_I0428, VSAK1_01829, VS_2781)
- VV1_0719 (ABC-type antimicrobial peptide transport system, ATPase component): 8 of 10 genomes (VV1_0719, VP0301, VC2553, PBPRA0373, VF_0327, VSAL_I0427, VSAK1_01824, VS_2782)
- VC2554 (ABC-type antimicrobial peptide transport system, permease component): 8 of 10 genomes (VV1_0720, VP0300, VC2554, PBPRA0372, VF_0326, VSAL_I0426, VSAK1_01819, VS_2783)
- VC2555 (FIG003461: hypothetical protein): 8 of 10 genomes (VV1_0721, VP0299, VC2555, PBPRA0371, VF_0325, VSAL_I0425, VSAK1_01814, VS_2784)
- ribA (GTP cyclohydrolase II (EC 3.5.4.25)): 7 of 10 genomes (VV1_2234, VP1921, VC1263, VAS14_03723, VSAK1_04575, VS_1924, VIBHAR_02717)
- rpmJ2 (LSU ribosomal protein L36p): 6 of 10 genomes (VP2330, VC0879, VAS14_13579, VSAL_I0889, VSAK1_20809, VIBHAR_03249)
- VC2551 (hypothetical protein): 5 of 10 genomes (VP0303, VC2551, PBPRA0375, VSAL_I0429, VS_2780)
- omr (predicted zinc-related TonB-dependent outer membrane transporter): 3 of 10 genomes (VV1_0360, VPA1308, VIBHAR_06466)
- znuA2 (Zinc ABC transporter, periplasmic-binding protein ZnuA): 3 of 10 genomes (VV1_0359, VPA1307, VIBHAR_06465)
- znuB2 (Zinc ABC transporter, inner membrane permease protein ZnuB): 3 of 10 genomes (VV1_0358, VPA1306, VIBHAR_06464)

Biological process: Zinc homeostasis
Effector: Zinc ion, (Zn2+)
Regulator family: FUR
